Reaction: all-trans-retinol (MNXM1363773) + NADP(+) (MNXM5) = all-trans-retinal (MNXM1364167) + H(+) (MNXM1) + NADPH (MNXM738702)
Mass and charge balanced.
Compounds:
- all-trans-retinol (MNXM1363773; chebi:17336), C20H30O, charge 0, SMILES CC1=C(/C=C/C(C)=C/C=C/C(C)=C/CO)C(C)(C)CCC1
- NADP(+) (MNXM5; chebi:58349), C21H25N7O17P3, charge -3, SMILES NC(=O)C1=CC=C[N+]([C@@H]2O[C@H](COP(=O)([O-])OP(=O)([O-])OC[C@H]3O[C@@H](N4C=NC5=C4N=CN=C5N)[C@H](OP(=O)([O-])[O-])[C@@H]3O)[C@@H](O)[C@H]2O)=C1
- all-trans-retinal (MNXM1364167; chebi:17898), C20H28O, charge 0, SMILES CC1=C(/C=C/C(C)=C/C=C/C(C)=C/C=O)C(C)(C)CCC1
- H(+) (MNXM1; mnx:PROTON), H, charge 1, SMILES [H+]
- NADPH (MNXM738702; chebi:57783), C21H26N7O17P3, charge -4, SMILES NC(=O)C1=CN([C@@H]2O[C@H](COP(=O)([O-])OP(=O)([O-])OC[C@H]3O[C@@H](N4C=NC5=C4N=CN=C5N)[C@H](OP(=O)([O-])[O-])[C@@H]3O)[C@@H](O)[C@H]2O)C=CC1

The same reaction in each source database:
- BiGG: H+ + Nicotinamide adenine dinucleotide phosphate - reduced + All-trans-Retinal = Nicotinamide adenine dinucleotide phosphate + All-trans-Retinol
- BiGG: Nicotinamide adenine dinucleotide phosphate + All-trans-Retinol = H+ + Nicotinamide adenine dinucleotide phosphate - reduced + All-trans-Retinal
- KEGG: Retinol + NADP+ <=> Retinal + NADPH + H+
- MetaCyc: all-trans-retinol + NADP+ <=> all-trans-retinal + NADPH + H+
- Rhea: all-trans-retinol + NADP(+) = all-trans-retinal + NADPH + H(+)
- ModelSEED: NADP + Retinol = NADPH + H+ + Retinal
- VMH: Nicotinamide adenine dinucleotide phosphate + retinol => h + Nicotinamide adenine dinucleotide phosphate - reduced + retinal

Names: NADP-Retinol Dehydrogenase; Retinol dehydrogenase (all-trans,NADPH); Retinol: NADP oxidoreductase; retinol: NADP+ oxidoreductase; NADP(H)-dependent retinol dehydrogenase/reductase; NADP-retinol dehydrogenase; PSDR1; R08379; RDH11; RDH12; RDH13; RDH14; RalR1; all-trans retinal reductase; all-trans-retinol dehydrogenase; retinol dehydrogenase 12; retinol dehydrogenase 14; retinol dehydrogenase [NADP+]; retinol:NADP+ oxidoreductase; RXN-10841.e; RXN-10841.r; rxn1002_x
EC numbers: 1.1.1.-; 1.1.1.300 (NADP-retinol dehydrogenase)
Source identifiers: BiGG HMR_6632, BiGG RDH1a, BiGG TRETINOLOR2, KEGG R08379, MetaCyc RXN-10841, Rhea 25033, ModelSEED rxn11890, ModelSEED rxn21152, ModelSEED rxn21153, ModelSEED rxn33016, VMH HMR_6632, VMH RDH1a
MetaNetX MNXR189844
